Possible Mus musculus genes, matched automatically to the figure's text: Och, oh, 106821731

Caption: Fumarates and proposed immune modulation mechanisms. Fumaric acid is a Krebs cycle intermediate, wherein, succinic and malic acids are precursor and product, respectively. DMF forms monomethyl fumarate, which crosses the BBB, and is speculated to subdue inflammation by two mechanisms: (1) NFκB pathway: When glutathione thio-succinate adduct complexes NFκB, it is expected to block the synthesis of TNF-α and other proinflammatory cytokines and prevents cell apoptosis, and (2) NrF2 pathway: When glutathione thio-succinate adduct complexes NrF2 it suppresses inflammatory cytokine syntheses and stimulates the production of antioxidants (catalase, glutathione, and superoxide dismutase, etc.) which then quench reactive oxygen and nitrogen free radicals and reduce oxidative stress. Prolonged use of DMF causes leukocytopenia. As opposed to wide spread immune suppression, as seen with steroids, immune modulation is considered targeted therapy because it acts on few physiological defenses. Coenzyme-A adds to fumarate by 1,2-addition (acylation, reaction B) and not by conjugate, 1,4-addition (reaction A). The resulting fumarate-, malate-, or succinyl-CoA adducts form normal Krebs cycle metabolites [,,,,,,,,,,].
Paper: Proposed Neuroimmune Roles of Dimethyl Fumarate, Bupropion, S-Adenosylmethionine, and Vitamin D3 in Affording a Chronically Ill Patient Sustained Relief from Inflammation and Major Depression. Navzer D. Sachinvala, et al. Brain Sci. 2020 Sep;10(9):600. PMC7563300, F1
Pathway figure: Fumarates and proposed immune modulation mechanisms
